Pyridoxal 5'-phosphate salvage in Wolbachia pipientis wMel

Class: Cofactor metabolism

Sub-pathway: pyridoxal 5'-phosphate from pyridoxamine 5'-phosphate
Step 1 of 1: Pyridoxine/pyridoxamine 5'-phosphate oxidase, gene pdxH (WD_1159), UniProt Q73G09, EC 1.4.3.5
  pyridoxamine 5'-phosphate + O2 + H2O = pyridoxal 5'-phosphate + H2O2 + NH4(+) [RHEA:15817]
  pyridoxine 5'-phosphate + O2 = pyridoxal 5'-phosphate + H2O2 [RHEA:15149]
  Cofactors: FMN
  Function: Catalyzes the oxidation of either pyridoxine 5'-phosphate (PNP) or pyridoxamine 5'-phosphate (PMP) into pyridoxal 5'-phosphate (PLP).
  Evidence for the pathway: by sequence model

Sub-pathway: pyridoxal 5'-phosphate from pyridoxine 5'-phosphate
Step 1 of 1: Pyridoxine/pyridoxamine 5'-phosphate oxidase, gene pdxH (WD_1159), UniProt Q73G09, EC 1.4.3.5
  pyridoxamine 5'-phosphate + O2 + H2O = pyridoxal 5'-phosphate + H2O2 + NH4(+) [RHEA:15817]
  pyridoxine 5'-phosphate + O2 = pyridoxal 5'-phosphate + H2O2 [RHEA:15149]
  Cofactors: FMN
  Evidence for the pathway: by sequence model
